Quillaic acid 3-O-alpha-L-rhamnosyl-1,3-(beta-D-galactosyl-1,2)-beta-D-glucuronide-28-O-beta-D-xylosyl-1,4-alpha-L-rhamnosyl-1,2-beta-D-fucoside + UDP-D-xylose <=> Quillaic acid 3-O-alpha-L-rhamnosyl-1,3-(beta-D-galactosyl-1,2)-beta-D-glucuronide-28-O-beta-D-xylosyl-1,3-beta-D-xylosyl-1,4-alpha-L-rhamnosyl-1,2-beta-D-fucoside + UDP
KEGG reaction R13164

[Equation]
Quillaic acid 3-O-alpha-L-rhamnosyl-1,3-(beta-D-galactosyl-1,2)-beta-D-glucuronide-28-O-beta-D-xylosyl-1,4-alpha-L-rhamnosyl-1,2-beta-D-fucoside + UDP-D-xylose <=> Quillaic acid 3-O-alpha-L-rhamnosyl-1,3-(beta-D-galactosyl-1,2)-beta-D-glucuronide-28-O-beta-D-xylosyl-1,3-beta-D-xylosyl-1,4-alpha-L-rhamnosyl-1,2-beta-D-fucoside + UDP

[Compounds]
  UDP (C00015, C9H14N2O12P2)
  UDP-D-xylose (C00190, C14H22N2O16P2)
  Quillaic acid 3-O-alpha-L-rhamnosyl-1,3-(beta-D-galactosyl-1,2)-beta-D-glucuronide-28-O-beta-D-xylosyl-1,4-alpha-L-rhamnosyl-1,2-beta-D-fucoside (C22661)
  Quillaic acid 3-O-alpha-L-rhamnosyl-1,3-(beta-D-galactosyl-1,2)-beta-D-glucuronide-28-O-beta-D-xylosyl-1,3-beta-D-xylosyl-1,4-alpha-L-rhamnosyl-1,2-beta-D-fucoside (C22663, C70H110O36)

[Substrate-product pairs]
  Quillaic acid 3-O-alpha-L-rhamnosyl-1,3-(beta-D-galactosyl-1,2)-beta-D-glucuronide-28-O-beta-D-xylosyl-1,4-alpha-L-rhamnosyl-1,2-beta-D-fucoside / Quillaic acid 3-O-alpha-L-rhamnosyl-1,3-(beta-D-galactosyl-1,2)-beta-D-glucuronide-28-O-beta-D-xylosyl-1,3-beta-D-xylosyl-1,4-alpha-L-rhamnosyl-1,2-beta-D-fucoside (RC00049)

[Pathways]
  Biosynthesis of various plant secondary metabolites (map00999)

[Enzymes]
  (EC 2.4.2.-)

[Orthologs]
  quillaic acid 3-O-Xyl/L-Rha-1,3-(Gal-1,2)-GlcA-28-O-Xyl-1,4-L-Rha-1,2-Fuc beta-1,3-xylosyltransferase (UGT73CY3, K26492)

[Comment]
  xylosyltransferase

[References]
  Reed J et al. Elucidation of the pathway for biosynthesis of saponin adjuvants from the soapbark tree. Science 379:1252-1264 (2023) PMID:36952412
